MIR892B (Homo sapiens): relations recorded in Comparative Toxicogenomics Database

MIR892B is affected by arsenite(3-) [PMID 22728250]; benzo[a]pyrene [PMID 27901495].